4-carboxymethylbut-3-en-4-olide enol-lactonohydrolase
KEGG reaction R02991

## Equation
2-Oxo-2,3-dihydrofuran-5-acetate + H2O <=> 3-Oxoadipate

## Compounds
* H2O (C00001, H2O)
* 3-Oxoadipate (C00846, C6H8O5)
* 2-Oxo-2,3-dihydrofuran-5-acetate (C03586, C6H6O4)

## Substrate-product pairs
* 3-Oxoadipate / 2-Oxo-2,3-dihydrofuran-5-acetate (RC00825)

## Pathways
* Benzoate degradation (map00362)
* Metabolic pathways (map01100)
* Microbial metabolism in diverse environments (map01120)
* Degradation of aromatic compounds (map01220)

## Modules
* Catechol ortho-cleavage, catechol => 3-oxoadipate (M00568)

## Enzymes
* 3-oxoadipate enol-lactonase (EC 3.1.1.24)

## Orthologs
* 3-oxoadipate enol-lactonase (pcaD, K01055)
* 3-oxoadipate enol-lactonase / 4-carboxymuconolactone decarboxylase (pcaL, K14727)

## Cross-references
* RHEA: 10187
